3',5'-diiodo-L-thyronine (cpd23693) in ModelSEED biochemistry

formula C15H13I2NO4, charge 0, mass 525.0; SMILES [NH3+][C@@H](Cc1ccc(Oc2cc(I)c(O)c(I)c2)cc1)C(=O)[O-]; InChIKey LROTZSUGDZPWDN-ZDUSSCGKSA-N

Synonyms: 3',5'-diiodothyronine

MetaCyc CPD-13008

Formed in:
- 3,3',5'-Triiodo-L-thyronine + Donor-H2 <=> H+ + I- + Acceptor + 3',5'-diiodo-L-thyronine (rxn22334)
Consumed in:
- 3',5'-diiodo-L-thyronine + Donor-H2 <=> H+ + I- + Acceptor + 3'-T1 (rxn22336, EC 1.21.99.4, 1.97.1.10)